Organism: Pseudomonas aeruginosa PAO1
Location: Cytoplasmic Membrane
General function: transport

Protein: probable permease of ABC sugar transporter (PA3189); also called gltF